Primase
Signalling relations curated in SPIKE. Organism: Homo sapiens.
Form a complex with DNA polymerase alpha for initiation of DNA replication.

Complex with members: PRIM1, PRIM2
Member of: DNA polymerase alpha:primase (complex)